Type: protein
Organism: Homo sapiens

Targets:
- [this protein] is a component of Embryonic stem cell-specific SWI/SNF (complex). PMID 19279220
- [this protein] is a component of Neural progenitor-specific SWI/SNF (complex). PMID 25195934
- [this protein] is a component of SWI/SNF ACTL6B varian (complex). PMID 30397315

Regulator: PHF10
Identifier: Q8WUB8
Protein name: PHD finger protein 10